Glp-1 Receptor Agonists in Insulin Resistance with Concomitant Obesity Treatment in Polycystic Ovary Syndrome
The Role of Glp-1 Receptor Agonists in Insulin Resistance with Concomitant Obesity Treatment in Polycystic Ovary Syndrome. Krzysztof Bednarz, et al. Int J Mol Sci. 2022 Apr;23(8):4334. PMC9029608, F2

Alterations in the insulin receptor pathway, resulting from the activity of pro-inflammatory cytokines and androgens. Tumour necrosis factor α (TNF-α) affects insulin signaling by phosphorylation of serine in insulin receptor substrate-1 (IRS-1) through activation of several serine kinases, including c-Jun-NH2-terminal kinase (JNK) and extracellular signal-regulated kinase (ERK). It inhibits insulin-induced tyrosine phosphorylation of IRS-1 and downregulates phosphoinositide 3-kinase (PI3K) activity. Decreased adiponectin concentration results in increased membrane sn-1,2-diacylglycerols (sn-1,2-DAGs) activity. It leads to impaired kinases activity and decreased insulin signaling. Testosterone induces insulin resistance in cells by affecting insulin-stimulated phosphorylation of protein kinase C (PKC). All these mechanisms contribute to decreased glucose transporter type 4 (GLUT-4) expression and decreased glucose transport into cells.

Candidate Homo sapiens genes, from OCR of the figure and alias matching: SLC2A4, IARS1, IRS1, IRS2, IRS4, MAPK8, MAPK9, MAPK10, PIK3CA, PIK3CB, PIK3CD, PIK3CG, PIK3R3, PIK3R4, PIK3R5, PIK3R6, PIK3R1, PIK3R2, PRRT2, PRKCA, PRKCB, PRKCD, PRKCE, PRKCG, PRKCH, PRKCI, PRKCQ, PRKCZ, PRKD3, AKT1, PTK2B, EPHB2, MAPK1, MAPK3, PKD1, TNF, SLC38A3
